NIPBL (Homo sapiens): relations recorded in PhosphoSitePlus

NIPBL has its phosphorylation controlled by ATM [PMID 18077418, 20164059, 22424773, 23312004, 23749302, 27184836 and 2 more].